Curated chemical-gene interactions, Comparative Toxicogenomics Database
Organism: Mus musculus

The compound results in decreased activity of protein:
- Ern1 (PMID 25164867)

The compound results in increased expression of protein:
- Il6 (PMID 24849676)

Interactions in context:
- AK1 protein results in increased abundance of the compound (PMID 11390963)
- [APP protein mutant form co-treated with PSEN1 protein mutant form] results in increased abundance of the compound (PMID 39172838)
- PF-06840003 inhibits the reaction [[APP protein mutant form co-treated with PSEN1 protein mutant form] results in increased abundance of the compound] (PMID 39172838)
- Clopidogrel inhibits the reaction [the compound results in increased expression of CD40LG protein] (PMID 17043144)
- the compound binds to and affects the folding of CHORDC1 protein (PMID 23184943)
- the compound promotes the reaction [CHORDC1 protein binds to CHORDC1 protein] (PMID 23184943)
- the compound promotes the reaction [ITGB1BP2 protein binds to CHORDC1 protein] (PMID 23184943)
- the compound inhibits the reaction [ERN1 protein binds to ERN1 protein] (PMID 25164867)
- the compound promotes the reaction [ITGB1BP2 protein binds to HSP90AA1 protein] (PMID 23184943)
- Calcium promotes the reaction [the compound promotes the reaction [ITGB1BP2 protein binds to HSP90AA1 protein]] (PMID 23184943)
- IDH2 protein mutant form results in increased abundance of the compound (PMID 27469509)
- Triazines inhibits the reaction [IDH2 protein mutant form results in increased abundance of the compound] (PMID 27469509)
- MRS 2211 inhibits the reaction [the compound results in increased expression of IL6 protein] (PMID 24849676)
- the compound promotes the reaction [ITGB1BP2 protein binds to ITGB1BP2 protein] (PMID 23184943)
- NOS2 protein affects the susceptibility to [Phenylephrine co-treated with the compound] (PMID 11498454)
- Epinephrine inhibits the reaction [P2RY12 gene mutant form results in decreased susceptibility to the compound] (PMID 11413167)
- P2RY12 protein results in increased susceptibility to the compound (PMID 11413167)
- PGP protein results in decreased phosphorylation of the compound (PMID 24338473)
- SIRT3 protein results in decreased abundance of the compound (PMID 23166782)
- TALDO1 gene mutant form results in increased abundance of the compound (PMID 19436114)

Effects on cell and tissue processes:
- [[Amphetamine co-treated with coomassie Brilliant Blue] affects ADP metabolic process] which results in increased abundance of the compound, in Serum (PMID 31729632)
- [2,4-Dinitrophenol results in increased ATP metabolic process] which results in increased abundance of the compound, in Myocytes, Cardiac, Cells, Cultured (PMID 11390963)
- [carboxyatractyloside co-treated with the compound] results in decreased cellular respiration, in Liver, Mitochondria (PMID 36725022)
- [Lipopolysaccharides co-treated with the compound] results in decreased cellular respiration, in Liver, Mitochondria (PMID 36725022)
- the compound inhibits the reaction [[1,4-anthraquinone analog co-treated with Calcium] affects mitochondrial calcium ion homeostasis], in Liver, Mitochondria (PMID 17912452)
- 3-nitropropionic acid promotes the reaction [the compound results in increased positive regulation of cytochrome-c oxidase activity], in Corpus Striatum, Astrocytes, Cells, Cultured (PMID 19306371)
- the compound results in increased positive regulation of cytochrome-c oxidase activity, in Corpus Striatum, Astrocytes, Cells, Cultured (PMID 19306371)
- the compound results in increased positive regulation of cytosolic calcium ion concentration, in Myenteric Plexus, Neuroglia (PMID 30116771)
- the compound results in increased positive regulation of mitochondrial depolarization, in Mitochondria, Liver (PMID 26358042)
- itaconic acid promotes the reaction [the compound results in increased positive regulation of mitochondrial depolarization], in Mitochondria, Liver (PMID 26358042)
- malonic acid promotes the reaction [the compound results in increased positive regulation of mitochondrial depolarization], in Mitochondria, Liver (PMID 26358042)
- [Dietary Fats affects regulation of purine nucleobase metabolic process] which results in increased abundance of the compound, in Colon, Epithelium (PMID 29346762)

Compound: Adenosine Diphosphate (MeSH D000244)
